Organism: Mus musculus
Source: TRRUST v2
Content: regulatory links found by sentence-based text mining and checked by hand

Activated targets (1):
- Cdkn2a (cyclin dependent kinase inhibitor 2A): PMID 20808772

Transcription factor: Zfp277 (zinc finger protein 277)
